A scenario is the conversion of a defined substrate into a defined product. Each reaction list is pooled over the scenarios named above it and their alternative paths, so a single conversion may use only some of its reactions.

Scenario: Urea to Ammonia (2 paths)
  H2O + 2 H+ + Urea => CO2 + 2 NH3 (EC 3.5.1.5)
  ATP + Urea + H2CO3 <=> ADP + Phosphate + H+ + Allophanate (EC 6.3.4.6)
  H2O + 3 H+ + Allophanate => 2 CO2 + 2 NH3 (EC 3.5.1.54)

Name of this SEED subsystem: Urea decomposition